MNXR130636: cruzipain

Reaction: FSKQ-N-(2,4-dinitrophenyl)ethylenediamine (MNXM162473) + 2-Aminobenzoyl-KPR (MNXM164111) = 2-Aminobenzoyl-KPRFSKQ-N-(2,4-dinitrophenyl)ethylenediamine (MNXM165788) + H2O (WATER)
Not balanced or not checked.
EC numbers: 3.4.22.51 (cruzipain)

The same reaction in each source database:
- SABIO-RK 11603: H2O + 2-Aminobenzoyl-KPRFSKQ-N-(2,4-dinitrophenyl)ethylenediamine = 2-Aminobenzoyl-KPR + FSKQ-N-(2,4-dinitrophenyl)ethylenediamine
